Hyperglycemia alters the expression of multiple genes of the transforming growth factor‐B (TGF‐B) pathway through the polyol pathway in retinal vessels
Is there a place for inhibition of transforming growth factor‐β and the polyol pathway in therapy for diabetic retinopathy?. Nigishi Hotta. J Diabetes Investig. 2010 Aug 2;1(4):134-136. PMC4008004, F1

Hyperglycemia alters the expression of multiple genes of the transforming growth factor‐β (TGF‐β) pathway through the polyol pathway in retinal vessels. Upregulated genes are shown in red and downregulated genes are shown in blue. The expected effect of overexpression of genes on Smad signaling is shown by arrowed lines (stimulation) or blunt lines (inhibition). The expected effect of downregulation of Hoxc8 is release of inhibition, and thus activation of signaling (dotted blunt line). BMP, bone morphogenetic proteins. The figure is a modification from the original in Gerhardinger et al.

Possible Homo sapiens genes, matched automatically to the figure's text: TGFBR1, BMPR1A, NOTCH1, HOXC8, IFNGR2, CD44, TIMP1, MT-CO1, TXNIP, SOAT1, NCOA3, ELK3, MXI1
